Spermidine N(1)-acetyltransferase (speG, b1584, UniProt P0A951); also called Diamine acetyltransferase, SAT

Organism: Escherichia coli K-12 MG1655
EC: 2.3.1.57
Location: Cytoplasm (Potential)
General function: Involved in N-acetyltransferase activity
Specific function: Regulates polyamine concentration by their degradation. Acts on spermidine, forming N(1)- and N(8)-acetylspermidine

Pathways:
S-adenosyl-L-methionine biosynthesis (PW000837)

Metabolites:
Acetyl-CoA; Coenzyme A; Ethylenediamine; Hydrogen ion; N-Acetylputrescine; N1-Acetylspermidine; N8-Acetylspermidine; Putrescine; Spermidine

Gene Ontology:
Function: acetyltransferase activity; acyltransferase activity; catalytic activity; N-acetyltransferase activity; transferase activity; transferase activity, transferring acyl groups; transferase activity, transferring acyl groups other than amino-acyl groups
Process: metabolic process

References:
PMID 9097039, PMID 9278503, PMID 8077207, PMID 16738553